Automatic matches of the figure's words to Homo sapiens gene names (unchecked): STAT2, TYK2, PSMB8, SP110, MAVS, PDC, TLR3

Caption: (A) Overview of mechanistic IFN-I signaling, activating ISG expression via route of the IFNAR heterodimer and downstream interaction of the kinases JAK1 and TYK2 with STAT1/2 transcription factors. (B) Overview of how IFN-I steer immune responses in infections caused by Candida species and A. fumigatus. C. albicans causes specific enrichment of IFN-I responses, and genetic variations in the IFN-I pathway are linked to susceptibility to candidiasis and aspergillosis. While remaining controversial in systemic candidiasis, IFN-I are largely found protective on mucosae and during aspergillosis rather a protective role is observed. This renders IFN-I lucrative as potential immunotherapeutics on mucosal surfaces. CCL8, C-C motif chemokine ligand 8/monocyte chemoattractant protein 2; CGD, Chronic granulomatous disease; IBD, inflammatory bowel disease; IFN-I/I, type I interferon; III, type III interferon; IFNAR, IFN-α/β receptor; ISG, interferon-stimulated gene; JAK1, Janus kinase 1; MAVS, mitochondrial antiviral signaling protein; MDA5, melanoma differentiation-associated protein 5/interferon induced with helicase C domain 1; pDC, plasmacytoid dendritic cell; PSMB8, proteasome 20S subunit beta-8; SP110, speckled 110 kD/interferon-induced protein 41; STAT, signal transducer and activator of transcription; TLR, Toll-like receptor; TYK2, tyrosine kinase 2; VVC, vulvovaginal candidiasis.
Paper: Type I interferons during host–fungus interactions: Is antifungal immunity going viral?. Marina Pekmezovic, et al. PLoS Pathog. 2022 Aug;18(8):e1010740. PMC9409562, F1
Pathway figure: Type I interferons during host–fungus interactions: Is antifungal immunity going viral?
